Type: metabolite

Targets:
FFA1 receptor [FFAR1] (agonist, full agonist; pEC50 4.5-5.1; human; PMID 12496284, 12565875, 12629551)
FFA4 receptor [FFAR4] (agonist, full agonist; pEC50 5.2; human; PMID 22282525)

Ligand: myristic acid